srrm4 (ZFIN:ZDB-GENE-050208-34)
Organism: Danio rerio
Type: Gene Ontology causal activity model

Annotated activities:
- srrm4 acts causally upstream of or within axonogenesis [mutant phenotype: PMID 19737518]
- srrm4 acts causally upstream of or within neuron maturation [genetic interaction: PMID 25769695]
- srrm4 acts causally upstream of or within facial nucleus development [genetic interaction: PMID 25769695]